Cnr1 (cannabinoid receptor 1)
Rattus norvegicus, PhosphoSitePlus regulatory sites

Protein type: GPCR, family 1; Membrane protein, integral; Membrane protein, multi-pass; Receptor, GPCR
UniProt: P20272

Modified sites with a known effect (3):
- T314 phosphorylation: VRMIQRGtQKSIIIH | domain 7tm_1 | process: exocytosis, inhibited | PMID 33582301
- S317 phosphorylation: IQRGTQKsIIIHTSE | domain 7tm_1 | function: activity, inhibited | note: Phosphorylation of CB1 at S317 suppressed modulation of ion channels by this receptor. | PMID 9526000
- T322 phosphorylation: QKSIIIHtSEDGKVQ | domain 7tm_1 | process: exocytosis, inhibited | PMID 33582301
